A KEGG ortholog group

[Diseases]
  Congenital megabladder (H02495)

[Functional classification]
  KEGG Orthology (KO) > Not Included in Pathway or Brite > Unclassified: genetic information processing > Transcription

The ortholog described above: myocardin
KEGG ortholog K22526
Symbol: MYOCD

[Genes in model organisms]
  Homo sapiens (human): MYOCD
  Mus musculus (house mouse): Myocd
  Rattus norvegicus (rat): Myocd
  Danio rerio (zebrafish): myocd, si:dkeyp-69b9.3

[References]
  Wang D et al. Activation of cardiac gene expression by myocardin, a transcriptional cofactor for serum response factor. Cell 105:851-62 (2001) doi:10.1016/S0092-8674(01)00404-4
